aclacinomycin biosynthesis (BRENDA pathway; reactions matched in BKMS-react)

- aklaviketone reductase (EC 1.1.1.362): aklavinone + NADP+ = aklaviketone + NADPH + H+
   note: natural substrates
   ids: KEGG R06682; MetaCyc RXN-14818; BRENDA BR50595
- aklavinone 7-L-rhodosaminyltransferase (EC 2.4.1.326): dTDP-beta-L-rhodosamine + aklavinone = dTDP + aclacinomycin T
   note: natural substrates
   ids: KEGG R09331; MetaCyc RXN-14853; BRENDA BR51043
- aclacinomycin-N oxidase (EC 1.1.3.45): aclacinomycin N + O2 = aclacinomycin A + H2O2
   note: natural substrates
   ids: KEGG R09334; MetaCyc RXN-14689; BRENDA BR50598
- aklanonic acid methyltransferase (EC 2.1.1.288): S-adenosyl-L-methionine + aklanonate = S-adenosyl-L-homocysteine + methyl aklanonate
   note: natural substrates
   ids: KEGG R06680; MetaCyc RXN-14831; BRENDA BR50636
- aclacinomycin-T 2-deoxy-L-fucose transferase (EC 2.4.1.327): dTDP-2-deoxy-beta-L-fucose + aclacinomycin T = dTDP + aclacinomycin S
   note: natural substrates
   ids: KEGG R09332; MetaCyc RXN-14852; SABIO-RK 14528; BRENDA BR51044,BS430146
- aklanonic acid methyl ester cyclase (EC 5.5.1.23): aklaviketone = methyl aklanonate
   note: natural substrates
   ids: KEGG R06681; MetaCyc RXN-14844; BRENDA BR50726
- aclacinomycin-A oxidase (EC 1.3.3.14): aclacinomycin A + O2 = aclacinomycin Y + H2O2
   note: natural substrates
   ids: KEGG R09335; MetaCyc RXN-14688; BRENDA BR50611
Gene names in square brackets are Swiss-Prot proteins with that EC number.